Curated chemical-gene interactions, Comparative Toxicogenomics Database
Organism: Danio rerio

The compound results in decreased expression of mRNA:
- dlx2a, dlx2b, fgf3, fgf4, lhx6a, lhx8a (PMID 15355794)

The compound results in decreased expression of mRNA alternative form:
- phc2b (PMID 15707958)

Compound: SU 5402 (MeSH C105686)
